tert-Butyl Alcohol
Rodentia, Comparative Toxicogenomics Database, MeSH D020002

Interactions in context:
- tert-Butyl Alcohol inhibits the reaction [Thapsigargin results in increased localization of PRKCA protein] (PMID 15843515)
- tert-Butyl Alcohol inhibits the reaction [Thapsigargin results in increased localization of PRKCB protein] (PMID 15843515)
- tert-Butyl Alcohol inhibits the reaction [Thapsigargin results in increased localization of PRKCD protein] (PMID 15843515)
- tert-Butyl Alcohol inhibits the reaction [Thapsigargin results in increased localization of PRKCQ protein] (PMID 15843515)
